RHEA:45272: 12-phosphooxy-(9Z)-octadecenoate + H2O = 12-hydroxy-(9Z)-octadecenoate + phosphate

Left side:
- 12-phosphooxy-(9Z)-octadecenoate [(9Z)-12-(phosphonooxy)octadecenoate(3−)]: CHEBI:85141; formula C18H32O6P, charge -3; SMILES CCCCCCC(C/C=C\CCCCCCCC(=O)[O-])OP(=O)([O-])[O-]
- H2O [water]: CHEBI:15377; formula H2O, charge 0; SMILES O
Right side:
- 12-hydroxy-(9Z)-octadecenoate [(9Z)-12-hydroxyoctadec-9-enoate]: CHEBI:85150; formula C18H33O3, charge -1; SMILES CCCCCCC(O)C/C=C\CCCCCCCC(=O)[O-]
- phosphate [hydrogenphosphate]: CHEBI:43474; formula HO4P, charge -2; SMILES O=P([O-])([O-])O
Reaction SMILES (left to right): CCCCCCC(C/C=C\CCCCCCCC(=O)[O-])OP(=O)([O-])[O-].[H]O[H]>>CCCCCCC(O)C/C=C\CCCCCCCC(=O)[O-].O=P([O-])([O-])O
Status: approved, chemically balanced.

Enzymes curated in Swiss-Prot (3 proteins, 3 organisms):
- Homo sapiens (Human): EPHX2, Bifunctional epoxide hydrolase 2 (P34913; physiological direction left-to-right; experimental; PMID:12574510)
- Mus musculus (Mouse): Ephx2, Bifunctional epoxide hydrolase 2 (P34914; physiological direction left-to-right; by similarity)
- Rattus norvegicus (Rat): Ephx2, Bifunctional epoxide hydrolase 2 (P80299; physiological direction left-to-right; by similarity)

Literature: PMID:12574510
